A drug

[Properties]
- Formula: C40H43N7O7S
- Exact mass: 765.2945
- Mol weight: 765.88

[Efficacy]
- Antiviral, Protease inhibitor

[Targets]
- HCV NS3/4A protease

[Pathways of the targets]
- Viral genome structure (ko03230)
- Viral replication (ko03240)
- Hepatitis C (ko05160)

[Class]
- Antiviral
- DG03198  Anti-HCV agent
- DG02001  HCV NS3/4A protease inhibitor

This drug is Paritaprevir (USAN/INN).
KEGG drug D10580

[Classification]
- Drug groups > Antiviral > DG03198  Anti-HCV agent > DG02001  HCV NS3/4A protease inhibitor > DG01820  Paritaprevir
- Antimicrobials > Antivirals > Polyprotein cleavage inhibitor > HCV NS3/4A inhibitor

[Comment]
- Paritaprevir is primarily metabolized by CYP3A4/5 enzymes.
- Paritaprevir is an inhibitor and a substrate of P-gp, BCRP and OATP1B1/1B3.
- Chemical structure group: DG01820

[Cross-references]
- CAS: 1216941-48-8
- PubChem: 254741542
